A drug

Properties
- Formula: C17H19N. HCl
- Exact mass: 273.1284
- Mol weight: 273.80

Efficacy
- Antidepressant

The drug described above: Tametraline hydrochloride (USAN)
KEGG drug D02703

Cross-references
- CAS: 52760-47-1
- PubChem: 17396870
- LigandBox: D02703
- J-GLOBAL: J244.392I
